Foxd1 (MGI:MGI:1347463)
Organism: Mus musculus
Type: Gene Ontology causal activity model

Annotated activities:
- Foxd1 has DNA binding [sequence orthology: PMID 7957066]
- Foxd1 has DNA binding, bending [sequence orthology: PMID 7957066]
- Foxd1 acts causally upstream of or within axon guidance (occurs in optic chiasma) [mutant phenotype: PMID 15509772]
- Foxd1 acts causally upstream of or within kidney development [mutant phenotype: PMID 8666231]
- Foxd1 acts causally upstream of or within branching involved in ureteric bud morphogenesis [direct assay: PMID 13678594]
- Foxd1 acts causally upstream of or within positive regulation of transcription by RNA polymerase II (input Pgf) [direct assay: PMID 13678594]
- Foxd1 has sequence-specific DNA binding; input Pgf [direct assay: PMID 13678594]